17beta-Estradiol-3,4-quinone (Homo sapiens): relations recorded in Recon X
The pairs below are inferred automatically from reactions and complexes. Any citations are for those, not for the pair itself.

17beta-Estradiol-3,4-quinone is produced from 4-Hydroxy-17beta-estradiol-2-S-glutathione [PMID 9380738, 12119004].
17beta-Estradiol-3,4-quinone is used to produce 4-Hydroxy-17beta-estradiol-2-S-glutathione [PMID 9380738, 12119004].
17beta-Estradiol-3,4-quinone reacts with glutathionate(1-) [PMID 9380738, 12119004].